Equation: a 3'-end 2',3'-cyclophospho-ribonucleotide-RNA + H2O = a 3'-end 2'-phospho-ribonucleotide-RNA + H(+)
Left side:
- a 3'-end 2',3'-cyclophospho-ribonucleotide-RNA: GENERIC:10464; reactive part a 3'-terminal ribonucleotide 2',3'-cyclic phosphate residue (CHEBI:83064)
- H2O [water]: CHEBI:15377; formula H2O, charge 0; SMILES O
Right side:
- a 3'-end 2'-phospho-ribonucleotide-RNA: GENERIC:17353; reactive part 3'-terminal ribonucleotide 2'-phosphate residue (CHEBI:173113)
- H(+) [hydron]: CHEBI:15378; formula H, charge 1; SMILES [H+]
Reaction SMILES (left to right): *[C@@H]1O[C@H](COP(*)(=O)[O-])[C@H]2OP(=O)([O-])O[C@H]21.[H]O[H]>>*[C@@H]1O[C@H](COP(*)(=O)[O-])[C@@H](O)[C@H]1OP(=O)([O-])[O-].[H+]
Status: approved, chemically balanced.

Enzymes curated in Swiss-Prot (16 proteins, 16 organisms):
- Escherichia coli (strain K12): thpR (P37025; experimental; PMID:25239919)
- Pyrococcus furiosus (strain ATCC 43587 / DSM 3638 / JCM 8422 / Vc1): PF0027 (Q8U4Q3; experimental; PMID:19155324)
- Aeropyrum pernix (strain ATCC 700893 / DSM 11879 / JCM 9820 / NBRC 100138 / K1): APE_1792 (Q9YB03; by sequence model)
- Aquifex aeolicus (strain VF5): aq_768 (O66967; by sequence model)
- Archaeoglobus fulgidus (strain ATCC 49558 / DSM 4304 / JCM 9628 / NBRC 100126 / VC-16): AF_2157 (O28125; by sequence model)
- Bacillus subtilis (strain 168): ytlP (O34570; by sequence model)
- Geobacillus stearothermophilus (Bacillus stearothermophilus): (Q45633; by sequence model)
- Homo sapiens (Human): FASTKD5 (Q7L8L6; physiological direction left-to-right; curator inference; PMID:40637235)
- Macaca fascicularis (Crab-eating macaque) (Cynomolgus monkey): FASTKD5 (Q95KD0; physiological direction left-to-right; by similarity)
- Methanocaldococcus jannaschii (strain ATCC 43067 / DSM 2661 / JAL-1 / JCM 10045 / NBRC 100440) (Methanococcus jannaschii): MJ1568 (Q58963; by sequence model)
- Methanothermobacter thermautotrophicus (strain ATCC 29096 / DSM 1053 / JCM 10044 / NBRC 100330 / Delta H) (Methanobacterium thermoautotrophicum): MTH_583 (O26683; by sequence model)
- Mus musculus (Mouse): Fastkd5 (Q7TMV3; physiological direction left-to-right; by similarity)
- Pongo abelii (Sumatran orangutan) (Pongo pygmaeus abelii): FASTKD5 (Q5RFI6; physiological direction left-to-right; by similarity)
- Pyrococcus horikoshii (strain ATCC 700860 / DSM 12428 / JCM 9974 / NBRC 100139 / OT-3): PH0099 (O57823; by sequence model)
- Thermotoga maritima (strain ATCC 43589 / DSM 3109 / JCM 10099 / NBRC 100826 / MSB8): TM_1860 (Q9X2H4; by sequence model)
- Thermus thermophilus (strain ATCC 27634 / DSM 579 / HB8): TTHA1819 (Q5SHB1; by sequence model)

Literature: PMID:19155324, PMID:25239919

Enzyme classification: EC 3.1.4.58, RNA 2',3'-cyclic 3'-phosphodiesterase
Gene Ontology function: GO:0008664 RNA 2',3'-cyclic 3'-phosphodiesterase activity
Cross-references: EcoCyc RXN-15952; MetaCyc RXN-15952; KEGG R11786
Rhea entry RHEA:11828.
